Chlormadinone acetate
KEGG compound C12729

Properties
- Formula: C23H29ClO4
- Exact mass: 404.1754
- Mol weight: 404.92

Comment
- Same as: D01299

Cross-references
- CAS: 302-22-7
- PubChem: 583118
- ChEBI: 31394
